PAP1, lipid phosphate phosphatase 1 (Arabidopsis thaliana)

Lipid-related gene in the LIPID MAPS Proteome Database (LMP010543). Gene ID 814646. UniProt Q9ZU49.

Synonyms: ATLPP1; ATPAP1; F10A8.6; F10A8_6; LIPID PHOSPHATE PHOSPHATASE 1; LPP1; PAP1; phosphatidic acid phosphatase 1
Alternate names: lipid phosphate phosphatase 1
EC Number: 3.1.3.-
Summary: Encodes phosphatidate phosphatase. Up-regulated by genotoxic stress (gamma ray or UV-B) and elicitor treatments with mastoparan and harpin. Expressed in roots and leaves.
Enzyme Regulation: PA phosphatase activity inhibited by N- ethylmaleimide with an IC(50) value of 10 mM. {ECO:0000269 PubMed:11278556}.
Function: Plays a general role in cellular responses to stress, may be by attenuating the signal produced by phospholipases. Exhibits both diacylglycerol pyrophosphate (DGPP) phosphatase and phosphatidate (PA) phosphatase activities. Substrate preference is diacylglycerol pyrophosphate > phosphatidate. {ECO:0000269 PubMed:11278556}.
Induction: Rapid increase in response to severe radiation stress (gamma rays or UV-B). Returns to basal level 45 min after the radiation injury. Also induced by mastoparan and by the hypersensitive response elicitor harpin. In this later case, induction is also observed in the leaves adjacent to those that were infiltrated with harpin. {ECO:0000269 PubMed:11278556}.
Similarity: Belongs to the PA-phosphatase related phosphoesterase family. {ECO:0000305}.
Subcellular Location: Membrane {ECO:0000305}; Multi-pass membrane protein {ECO:0000305}.
Tissue Specificity: Strongly expressed in leaves, moderately in roots, weakly in floral hamps and flower buds, and not detected in adult flowers and seedpods. {ECO:0000269 PubMed:11278556}.
BioCyc pathways: phosphatidate metabolism, as a signaling molecule
Reactome pathways: Fcgamma receptor (FCGR) dependent phagocytosis; Role of phospholipids in phagocytosis
GO function: phosphatidate phosphatase activity (IDA)
GO process: dephosphorylation (IDA); plant-type hypersensitive response (IEA); response to UV-B (IEP)
GO component: integral component of plasma membrane (TAS); plasma membrane (IDA)
Domains: Lipid phosphate phosphatase, plant; Phosphatidic acid phosphatase type 2/haloperoxidase